Pathway: tricarboxylic acid cycle
Organism: Burkholderia mallei (strain ATCC 23344)

Class: Carbohydrate metabolism

Sub-pathway: succinate from succinyl-CoA (ligase route)
Step 1 of 1: Succinate--CoA ligase [ADP-forming] subunit beta, gene sucC (BMA0275), UniProt Q62MG7, EC 6.2.1.5
  succinyl-CoA + ADP + phosphate => succinate + ATP + CoA [RHEA:17661]
  succinyl-CoA + GDP + phosphate => GTP + succinate + CoA [RHEA:22120]
  Cofactors: Mg(2+)
  Evidence for the pathway: by sequence model
